One subsystem of Escherichia_coli_MG1655_HMOs (BioModels MODEL2405300001), a genome-scale metabolic model of Escherichia coli: 11 reactions and 8 genes.
The model assigns no subsystems; reactions are grouped by the KEGG pathway of their KEGG reaction, so a group may be only a fragment of its pathway.

1. ATP phosphoribosyltransferase, EC 2.4.2.17
   ATP + 5-Phospho-alpha-D-ribose 1-diphosphate → Diphosphate + 1-(5-Phosphoribosyl)-ATP  (cytosol)
   Genes: NP_416523.1
   Rhea 18473, 18474; KEGG R01071; MetaNetX MNXR96132

2. Phosphoribosyl-ATP pyrophosphatase, EC 3.6.1.31
   H2O + 1-(5-Phosphoribosyl)-ATP → H+ + Diphosphate + 1-(5-Phosphoribosyl)-AMP  (cytosol)
   Genes: NP_416530.1
   Rhea 22828, 22829; KEGG R04035; MetaNetX MNXR103155

3. Phosphoribosyl-AMP cyclohydrolase, EC 3.5.4.19
   H2O + 1-(5-Phosphoribosyl)-AMP → 1-(5-Phosphoribosyl)-5-[(5-phosphoribosylamino)methylideneamino]imidazole-4-carboxamide  (cytosol)
   Genes: NP_416530.1
   Rhea 20049, 20050; KEGG R04037; MetaNetX MNXR103154

4. 1-(5-phosphoribosyl)-5-[(5-phosphoribosylamino)methylideneamino)imidazole-4-carboxamide isomerase, EC 5.3.1.16
   1-(5-Phosphoribosyl)-5-[(5-phosphoribosylamino)methylideneamino]imidazole-4-carboxamide ⇌ 5-[(5-phospho-1-deoxyribulos-1-ylamino)methylideneamino]-1-(5-phosphoribosyl)imidazole-4-carboxamide  (cytosol)
   Genes: NP_416528.2
   Rhea 15469, 15470; KEGG R04640; MetaNetX MNXR103169

5. Imidazole-glycerol-3-phosphate synthase, EC 2.4.2.-, 4.1.3.-
   L-Glutamine + 5-[(5-phospho-1-deoxyribulos-1-ylamino)methylideneamino]-1-(5-phosphoribosyl)imidazole-4-carboxamide → 5-Amino-1-(5-Phospho-D-ribosyl)imidazole-4-carboxamide + D-erythro-1-(Imidazol-4-yl)glycerol 3-phosphate + L-Glutamate + H+  (cytosol)
   Genes: NP_416529.1 or (NP_416527.1 and NP_416529.1)
   Rhea 24793, 24794; KEGG R04558; MetaNetX MNXR100811

6. Imidazoleglycerol-phosphate dehydratase, EC 4.2.1.19
   D-erythro-1-(Imidazol-4-yl)glycerol 3-phosphate → H2O + 3-(Imidazol-4-yl)-2-oxopropyl phosphate  (cytosol)
   Genes: NP_416526.4
   Rhea 11040, 11041; KEGG R03457; MetaNetX MNXR100813

7. Histidinol-phosphate transaminase, EC 2.6.1.9
   L-Glutamate + 3-(Imidazol-4-yl)-2-oxopropyl phosphate → 2-Oxoglutarate + L-Histidinol phosphate  (cytosol)
   Genes: NP_416525.1
   Rhea 23744, 23745; KEGG R03243; MetaNetX MNXR95852

8. Histidinol-phosphatase, EC 3.1.3.15
   H2O + L-Histidinol phosphate → L-Histidinol + Phosphate  (cytosol)
   Genes: NP_416526.4
   Rhea 14465, 14466; KEGG R03013; MetaNetX MNXR100642

9. Histidase r, EC 4.3.1.3
   L-Histidine → Ammonium + Urocanate  (cytosol)
   Rhea 21232, 21233; KEGG R01168; MetaNetX MNXR100639

10. Urocanase, EC 4.2.1.49
   H2O + Urocanate → 4-Imidazolone-5-propanoate  (cytosol)
   Rhea 13101, 13102; KEGG R02914; MetaNetX MNXR105150

11. Imidazolonepropionase, EC 3.5.2.7
   4-Imidazolone-5-propanoate + H2O → N-Formimidoyl-L-glutamate  (cytosol)
   Genes: NP_418748.1
   Rhea 23660, 23661; KEGG R02288; MetaNetX MNXR100896

Subsystem: Histidine metabolism